Pathway figure: Roles of APC and Axin Derived from Experimental and Theoretical Analysis of the Wnt Pathway
Paper: The Roles of APC and Axin Derived from Experimental and Theoretical Analysis of the Wnt Pathway. Ethan Lee, et al. PLoS Biol. 2003 Oct;1(1):e10. PMC212691, Figure 1
Text mining of the figure suggests these Homo sapiens genes: WNT3A, WNT8B, WNT1, WNT16, WNT2, WNT3, AXIN1, WNT8A, WNT4, GSK3B, APC, WNT5B, GSK3A, CTNNB1, WNT11, WNT10B, AXIN2, WNT7A, WNT7B, WNT5A, WNT9A, WNT6, WNT10A, WNT2B, WNT9B

Caption: The reaction steps of the Wnt pathway are numbered 1 to 19. Protein complexes are denoted by the names of their components, separated by a slash and enclosed in brackets. Phosphorylated components are marked by an asterisk. Single-headed solid arrows characterize reactions taking place only in the indicated direction. Double-headed arrows denote binding equilibria. Blue arrows mark reactions that have only been taken into account when studying the effect of high axin concentrations. Broken arrows represent activation of Dsh by the Wnt ligand (step 1), Dsh-mediated initiation of the release of GSK3β from the destruction complex (step 3), and APC-mediated degradation of axin (step 15). The broken arrows indicate that the components mediate but do not participate stoichiometrically in the reaction scheme. The irreversible reactions 2, 4, 5, 9–11, and 13 are unimolecular, and reactions 6, 7, 8, 16, and 17 are reversible binding steps. The individual reactions and their role in the Wnt pathway are explained in the text.
